# bZIP transcription factor complex, ATF6B-CREBZF
Organism: Homo sapiens
Complex Portal accession: CPX-6601
Also called: ATF6beta-CREBZF transcription factor complex
Assembly: Heterodimer

Transcription factor complex which binds to a specific DNA consensus sequence to regulate transcription. The DNA recognition sequence depends on the composition of the bZIP dimer with the complex either binding to the preferred region of one of the partners or to a novel bZIP cognate site. ATF6 is a master regulator of one of the three main branches of the endoplasmic reticulum (ER) unfolded protein response, regulating numerous genes that restore ER protein-folding capacity, after which it is rapidly degraded. ATF6B can bind to and transcriptionally induce many of the same genes as ATF6, but is a much weaker transcriptional activator and may primarily act as a modulator of ATF6. CREBZF has also been shown to play a role in modulating the unfolded protein response.

Properties: Dimerization is mediated by the basic leucine-zipper (bZIP) 60-80 amino acid domain, consisting of a highly conserved DNA binding basic region and a more diversified leucine zipper dimerization region. The latter domain adopts an alpha helical structure where leucine, or leucine-like, side chains line up on the same side of the helix and interact with the alpha helix of the leucine zipper of the other family member to enable dimer formation.

Gene Ontology: RNA polymerase II transcription regulatory region sequence-specific DNA binding (GO:0000977); RNA polymerase II transcription regulator complex (GO:0090575); nucleus (GO:0005634); DNA-binding transcription factor activity, RNA polymerase II-specific (GO:0000981); regulation of transcription by RNA polymerase II (GO:0006357); ATF6-mediated unfolded protein response (GO:0036500)

Components:
- ATF6B (Cyclic AMP-dependent transcription factor ATF-6 beta, UniProt Q99941), 1 copy
- CREBZF (CREB/ATF bZIP transcription factor, UniProt Q9NS37), 1 copy

Evidence: physical interaction evidence used in manual assertion (ECO:0000353); intact:EBI-26586833
References: PMID 28186491, PMID 23661758, PMID 32046286, PMID 24155933